Type: protein
Organism: Homo sapiens

Targets:
[this protein] up-regulates IL11RA by binding. PMID 10948192
[this protein] up-regulates the activity of IL6ST by binding. PMID 28232471
[this protein] up-regulates IL6ST by binding. PMID 9143707

Regulator: IL11
Identifier: P20809
Protein name: Interleukin-11